EC 2.7.10.1: receptor protein-tyrosine kinase (BRENDA) (part 7 of 17)

Waltz, S.E.; Toms, C.L.; McDowell, S.A.; Clay, L.A.; Muraoka, R.S.; Air, E.L.; Sun, W.Y.; Thomas, M.B.; Degen, S.J. Characterization of the mouse Ron/Stk receptor tyrosine kinase gene (1998), Oncogene, 16, 27-42.
Organisms: Mus musculus
Protein: Mst1r (Q62190)
Names used: macrophage-stimulating protein receptor; Ron/Stk receptor tyrosine kinase

Lai, C.; Lemke, G. Structure and expression of the Tyro 10 receptor tyrosine kinase (1994), Oncogene, 9, 877-883.
Organisms: Mus musculus
Protein: Ddr2 (Q62371)
Cloning: isolation of cDNA
Names used: Tyro 10 receptor tyrosine kinase

Olaso, E.; Labrador, J.P.; Wang, L.; Ikeda, K.; Eng, F.J.; Klein, R.; Lovett, D.H.; Lin, H.C.; Friedman, S.L. Discoidin domain receptor 2 regulates fibroblast proliferation and migration through the extracellular matrix in association with transcriptional activation of matrix metalloproteinase-2 (2002), J. Biol. Chem., 277, 3606-3613.
Organisms: Mus musculus
Protein: Ddr2 (Q62371)
Natural substrates and products: role for DDR2 in critical events during wound repair
Names used: DDR2; discoidin domain receptor 2; Tyro 10 receptor tyrosine kinase

Lee, A.M.; Navaratnam, D.; Ichimiya, S.; Greene, M.I.; Davis, J.G. Cloning of m-ehk2 from the murine inner ear, an eph family receptor tyrosine kinase expressed in the developing and adult cochlea (1996), DNA Cell Biol., 15, 817-825.
Organisms: Mus musculus
Protein: Epha6 (Q62413)
Source tissue: brain; cell culture; ear (inner ear, expressed in the developing and adult cochlea); ovary; spleen; testis; thymus
Molecular weight: 130000 Da
Cloning: translation of Jak2 mRNA in rabbit reticulocytes
Names used: ephrin type-A receptor 6

Carroll, S.L.; Miller, M.L.; Frohnert, P.W.; Kim, S.S.; Corbett, J.A. Expression of neuregulins and their putative receptors, ErbB2 and ErbB3, is induced during Wallerian degeneration (1997), J. Neurosci., 17, 1642-1659.
Organisms: Rattus norvegicus
Protein: Erbb3 (Q62799), Erbb4 (Q62956)
Natural substrates and products: expression of neuregulins and their putative receptor ErbB3, is induced during Wallerian degeneration
Names used: rceptor protein-tyrosine kinase erbB-4; receptor protein-tyrosine kinase erbB-3

Hellyer, N.J.; Kim, H.H.; Greaves, C.H.; Sierke, S.L.; Koland, J.G. Cloning of the rat ErbB3 cDNA and characterization of the recombinant protein (1995), Gene, 165, 279-284.
Organisms: Rattus norvegicus
Protein: Erbb3 (Q62799)
Source tissue: liver
Molecular weight: 180000 Da
Cloning: expressed in cultured NIH-3T3 mouse fibroblasts
Names used: receptor protein-tyrosine kinase erbB-3

Zhao, Y.Y.; Sawyer, D.R.; Baliga, R.R.; Opel, D.J.; Han, X.; Marchionni, M.A.; Kelly, R.A. Neuregulins promote survival and growth of cardiac myocytes. Persistence of ErbB2 and ErbB4 expression in neonatal and adult ventricular myocytes (1998), J. Biol. Chem., 273, 10261-10269.
Organisms: Rattus norvegicus
Protein: Erbb4 (Q62956)
Natural substrates and products: receptor of neuregulin
Source tissue: brain (distinct and highly regionalized patterns of expression in the adult brain); myocyte (adult ventricular myocyte)
Names used: rceptor protein-tyrosine kinase erbB-4

Sanchez, M.P.; Tapley, P.; Saini, S.S.; He, B.; Pulido, D.; Barbacid, M. Multiple tyrosine protein kinases in rat hippocampal neurons: isolation of Ptk-3, a receptor expressed in proliferative zones of the developing brain (1994), Proc. Natl. Acad. Sci. USA, 91, 1819-1823.
Organisms: Rattus norvegicus
Protein: Ddr1 (Q63474)
Natural substrates and products: may play an important role in the generation of the mammalian nervous system
Source tissue: embryo (hippocampal neurons obtained from 17.5-day-old embryos)
Names used: epithelial discoidin domain receptor 1

Middlemas, D.S.; Lindberg, R.A.; Hunter, T. TrkB, a neural receptor protein-tyrosine kinase: evidence for a full-length and two truncated receptors (1991), Mol. Cell. Biol., 11, 143-153.
Organisms: Rattus norvegicus
Protein: Ntrk2 (Q63604)
Localisation: membrane
Source tissue: brain; cerebellum
Names used: BDNF/NT-3 growth factors receptor; trkB

Middlemas, D.S.; Meisenhelder, J.; Hunter, T. Identification of TrkB autophosphorylation sites and evidence that phospholipase C-gamma 1 is a substrate of the TrkB receptor (1994), J. Biol. Chem., 269, 5458-5466.
Organisms: Rattus norvegicus
Protein: Ntrk2 (Q63604)
Natural substrates and products: ATP + protein tyrosine -> ADP + protein tyrosine phosphate (phospholipase C-gamma 1 is directly phosphorylated by TrkB)
Substrates and products: ATP + protein tyrosine -> ADP + protein tyrosine phosphate (autophosphorylation); ATP + protein tyrosine -> ADP + protein tyrosine phosphate (major sites of autophosphorylation are in the region containing Tyr670, Tyr674, and Tyr675)
Post-translational modification: phosphoprotein (major sites of autophosphorylation are in the region containing Tyr670, Tyr674, and Tyr675)
Names used: BDNF/NT-3 growth factors receptor; TrkB receptor

Kenny, D.; Bronner-Fraser, M.; Marcelle, C. The receptor tyrosine kinase QEK5 mRNA is expressed in a gradient within the neural retina and the tectum (1995), Dev. Biol., 172, 708-716.
Organisms: Coturnix japonica
Protein: EPHB2 (Q90344)
Natural substrates and products: may play a role in cell-cell interactions involved in retinotectal projections and differentiation of the central nervous system
Source tissue: retina (QEK5 transcripts accumulate in a ventral to dorsal gradient within the retinal neuroepithelium, where its expression becomes restricted to the ganglion and bipolar cell layers. Within the tectum, QEK5 transcripts are detectable in a posterior to anterior gradient in the ventricular layer and newly formed superficial layers)
Names used: ephrin type-B receptor 2; tyrosine kinase QEK5

Jones, T.L.; Karavanova, I.; Maeno, M.; Ong, R.C.; Kung, H.F.; Daar, I.O. Expression of an amphibian homolog of the Eph family of receptor tyrosine kinases is developmentally regulated (1995), Oncogene, 10, 1111-1117.
Organisms: Xenopus laevis
Protein: ephb1-a (Q91571)
Natural substrates and products: may play a role in the development or function of the central nervous system
Source tissue: brain; embryo (Xek mRNA is expressed at higher levels in the anterior and dorsal regions of embryonic stages 16, 24 and 37); ovary; tadpole (mRNA expression in the brain, brachial arches, trigeminal facial ganglion, and the retina of the swimming tadpole stage of development)
Names used: ephrin type-B receptor 1A; Xek; Xenopus Elk-like kinase

Winning, R.S.; Sargent, T.D. Pagliaccio, a member of the Eph family of receptor tyrosine kinase genes, has localized expression in a subset of neural crest and neural tissues in Xenopus laevis embryos (1994), Mech. Dev., 46, 219-229.
Organisms: Xenopus laevis
Protein: epha4-b (Q91694)
Natural substrates and products: Pag may play a role in the differentiation of cranial neural crest and other tissues
Source tissue: embryo; forebrain
Names used: ephrin type-A receptor 4B; PAG

Scales, J.B.; Winning, R.S.; Renaud, C.S.; Shea, L.J.; Sargent, T.D. Novel members of the eph receptor tyrosine kinase subfamily expressed during Xenopus development (1995), Oncogene, 11, 1745-1752.
Organisms: Xenopus laevis
Protein: ephb3 (Q91735)

Shiozaki, C.; Tashiro, K.; Asano-Miyoshi, M.; Saigo, K.; Emori, Y.; Shiokawa, K. Cloning of cDNA and genomic DNA encoding fibroblast growth factor receptor-4 of Xenopus laevis (1995), Gene, 152, 215-219.
Organisms: Xenopus laevis
Protein: Q91742
Names used: fibroblast growth factor receptor 4

Xu, Q.; Alldus, G.; Holder, N.; Wilkinson, D.G. Expression of truncated Sek-1 receptor tyrosine kinase disrupts the segmental restriction of gene expression in the Xenopus and zebrafish hindbrain (1995), Development, 121, 4005-4016.
Organisms: Xenopus laevis
Protein: epha4-a (Q91845)
Natural substrates and products: Sek-1, perhaps with other Eph-related receptors, is required for interactions that regulate the segmental identity or movement of cells
Source tissue: hindbrain
Names used: ephrin type-A receptor 4A; Sek-1 receptor tyrosine kinase

Graf, R.; Neuenschwander, S.; Brown, M.R.; Ackermann, U. Insulin-mediated secretion of ecdysteroids from mosquito ovaries and molecular cloning of the insulin receptor homologue from ovaries of bloodfed Aedes aegypti (1997), Insect Mol. Biol., 6, 151-163.
Organisms: Aedes aegypti
Protein: InR (Q93105)
Source tissue: ovary
Subunits: the recombinant receptor is not post-translationally processed into an alpha-sunbunit and a beta-subunit
Names used: insulin-like receptor

Oates, A.C.; Bonkovsky, J.L.; Irvine, D.V.; Kelly, L.E.; Thomas, J.B.; Wilks, A.F. Embryonic expression and activity of doughnut, a second RYK homolog in Drosophila (1998), Mech. Dev., 78, 165-169.
Organisms: Drosophila melanogaster
Source tissue: embryo (dnt is expressed in dynamic patterns in the embryonic epidermis, at high level in epithelia adjacent to cells that are invaginating into the interior of the embryo, including ventral furrow, cephalic furrow, fore- and hindgut, optic lobe and tracheal pits)
Names used: tyrosine-protein kinase Dnt

Savant-Bhonsale, S.; Friese, M.; McCoon, P.; Montell, D.J. A Drosophila derailed homolog, doughnut, expressed in invaginating cells during embryogenesis (1999), Gene, 231, 155-161.
Organisms: Drosophila melanogaster
Source tissue: embryo (expressed in invaginating cells during embryogenesis)
Names used: tyrosine-protein kinase Dnt

Oishi, I.; Sugiyama, S.; Liu, Z.J.; Yamamura, H.; Nishida, Y.; Minami, Y. A novel Drosophila receptor tyrosine kinase expressed specifically in the nervous system. Unique structural features and implication in developmental signaling (1997), J. Biol. Chem., 272, 11916-11923.
Organisms: Drosophila melanogaster
Natural substrates and products: Dnrk may play an important role in neural development during Drosophila embryogenesis
Source tissue: embryo (during embryogenesis, the Dnrk gene is expressed specifically in the developing nervous system); nervous system
Names used: BDNF/NT-3 growth factors receptor

Sugaya, R.; Ishimaru, S.; Hosoya, T.; Saigo, K.; Emori, Y. A Drosophila homolog of human proto-oncogene ret transiently expressed in embryonic neuronal precursor cells including neuroblasts and CNS cells (1994), Mech. Dev., 45, 139-145.
Organisms: Drosophila melanogaster
Natural substrates and products: important role in neurogenesis
Localisation: membrane
Source tissue: embryo (expressed in embryonic neuronal precursor cells including neuroblasts and CNS cells)
Names used: RET oncogene protein

Hirayama, I.; Tamemoto, H.; Yokota, H.; Kubo, S.K.; Wang, J.; Kuwano, H.; Nagamachi, Y.; Takeuchi, T.; Izumi, T. Insulin receptor-related receptor is expressed in pancreatic beta-cells and stimulates tyrosine phosphorylation of insulin receptor substrate-1 and -2 (1999), Diabetes, 48, 1237-1244.
Organisms: Mus musculus
Natural substrates and products: receptor may play a role in the regulation of beta-cell mass
Substrates and products: ATP + protein tyrosine -> ADP + protein tyrosine phosphate (IRS-1 and IRS-2 proteins serve as substrates)
Source tissue: pancreatic islet
Cloning: a chimeric receptor consisting of the extracellular domain of insulin receptor and the intracellular domain of IRR is expressed in Chinese hamster ovary cells
Names used: insulin receptor-related protein; IRR-protein tyrosine kinase

DeChiara, T.M.; Kimble, R.B.; Poueymirou, W.T.; Rojas, J.; Masiakowski, P.; Valenzuela, D.M.; Yancopoulos, G.D. Ror2, encoding a receptor-like tyrosine kinase, is required for cartilage and growth plate development (2000), Nat. Genet., 24, 271-274.
Organisms: Mus musculus
Natural substrates and products: required for cartilage and growth plate development
Source tissue: chondrocyte
Names used: tyrosine-protein kinase transmembrane receptor ROR2

Oishi, I.; Takeuchi, S.; Hashimoto, R.; Nagabukuro, A.; Ueda, T.; Liu, Z.J.; Hatta, T.; Akira, S.; Matsuda, Y.; Yamamura, H.; Otani, H.; Minami, Y. Spatio-temporally regulated expression of receptor tyrosine kinases, mRor1, mRor2, during mouse development: implications in development and function of the nervous system (1999), Genes Cells, 4, 41-56.
Organisms: Mus musculus
Source tissue: cell culture (induced upon neuronal differentiation of P19EC cells); embryo (the mRor1 gene is expressed in the developing nervous system within restricted regions and in the developing lens epithelium. The expression of mRor1 is sustained in the nervous system and is also detected in non-neuronal tissues after birth); embryo (mRor2 is detected mainly in the developing nervous system within broader regions and declines after birth)
Names used: tyrosine-protein kinase transmembrane receptor ROR1; tyrosine-protein kinase transmembrane receptor ROR2

Hunter, T. Protein kinases and phosphatases: the yin and yang of protein phosphorylation and signaling (1995), Cell, 80, 225-236.
Organisms: eukaryota
Natural substrates and products: ATP + a protein -> ADP + a phosphoprotein; protein kinases and protein phosphatases regulate enzyme activities in the cell, regulation mechanisms, overview
Cofactors: ATP
Metals and ions: Mg2+
Activators (+): one activation process in vertebrates involves activation and translocation to the plasma membrane of Ras, and/or autophosphorylation
Inhibitors (-): vanadate
Localisation: plasma membrane
Post-translational modification: phosphoprotein (the enzyme is activated by autophosphorylation)
Names used: EGF RPTK; epidermal growth factor tyrosine protein kinase; NGF RPTK; nuclear growth factor tyrosine protein kinase; platelet-derived growth factor RPTK; RPTK

Kemp, B.E.; Parker, M.W.; Hu, S.; Tiganis, T.; House, C. Substrate and pseudosubstrate interactions with protein kinases: determinants of specificity (1994), Trends Biochem. Sci., 19, 440-444.
Organisms: Mammalia
Natural substrates and products: ATP + a protein -> ADP + a phosphoprotein
Substrates and products: substrate recognition and binding structure, the enzyme depends on basic residues for substrate recognition, substrate specificity determinants in substrates
Cofactors: ATP
Metals and ions: Mg2+
Activators (+): autoregulation by a pseudosubstrate mechanism, overview
Inhibitors (-): autoregulation by a pseudosubstrate mechanism, overview
Localisation: membrane
Post-translational modification: phosphoprotein (autophosphorylation, the site often depends more on structure than on primary sequence)
Names used: insulin-receptor tyrosine kinase

Adams Joseph, A. Activation loop phosphorylation and catalysis in protein kinases: is there functional evidence for the autoinhibitor model? (2003), Biochemistry, 42, 601-607.
Organisms: eukaryota
Reaction and mechanism: ATP + a [protein]-L-tyrosine = ADP + a [protein]-L-tyrosine phosphate (reaction mechanism); ATP + a [protein]-L-tyrosine = ADP + a [protein]-L-tyrosine phosphate (regulation of enzyme activity involves the activation loop, a polypeptide region outside the active site cleft, which is reversibly phosphorylated)
Natural substrates and products: ATP + a protein -> ADP + a phosphoprotein; mutations in the glycine-riche loop of MET can cause papillary renal-cell carcinomas
Substrates and products: poor activity on free amino acids, consensus sequence of InRK is YM-MM, and of EGFR E-EEYF
Cofactors: ATP (dependent on); ATP (the binding site is a deep pocket lined by hydrophobic residues, enzyme affinity of Tie-2 for ATP is not influenced by phosphorylation of the activation loop)
Metals and ions: Cd2+ (can partially substitue Mg2+); Co2+ (can partially substitue Mg2+); Mg2+; Mg2+ (dependent on, Mg2+ is the physiologic metal ion, other divalent cations are able to support nucleotide binding, but only Mn2+, Co2+, and Cd2+ can substitute Mg2+ in supporting the catalytic activity); Mn2+ (can partially substitue Mg2+)
Activators (+): activation mechanism
KM: InRK: random kinetic mechanism, reaction kinetic can be influenced by the sort of substrate
Localisation: membrane
Post-translational modification: phosphoprotein (phosphorylation regulates the enzyme activity, but has only a small influence on substrate binding by InRK, and no influence on substrate binding of Tie-2)
Crystal structure: X-ray diffraction structure analysis of InRK and of FGFR with phosphorylated activation loop embedded in the substrate pocket
Names used: Egfr; epidermal growth factor receptor; FGFR; fibroblast growth factor receptor; InRK; insulin receptor kinase; MET; receptor PTK; Tie-2; tyrosine kinase domain of the insulin receptor

Kawai, J.; Shinagawa, A.; Shibata, K.; Yoshino, M.; Itoh, M.; et al. Functional annotation of a full-length mouse cDNA collection (2001), Nature, 409, 685-690.
Organisms: Mus musculus
Protein: Csf1r (P09581)
Names used: macrophage colony stimulating factor I receptor

Ren, Z.; Baumgarten, C.M. Antagonistic regulation of swelling-activated Cl- current in rabbit ventricle by Src and EGFR protein tyrosine kinases (2005), Am. J. Physiol., 288, H2628-2636.
Organisms: Oryctolagus cuniculus
Protein: New Zealand white rabbits
Natural substrates and products: antagonistic regulation of swelling-activated Cl- current in rabbit ventricle by Src and EGFR protein tyrosine kinases, overview
Inhibitors (-): genistein (broad spectrum PTK inhibitor); PD-153035 (highly specific and potent inhibition of EGFR kinase)
Localisation: membrane
Source tissue: heart; myocyte (ventricular, primary); ventriculus (left)
Names used: EGFR protein tyrosine kinase

Gargala, G.; Baishanbo, A.; Favennec, L.; Francois, A.; Ballet, J.J.; Rossignol, J.F. Inhibitory activities of epidermal growth factor receptor tyrosine kinase-targeted dihydroxyisoflavone and trihydroxydeoxybenzoin derivatives on Sarcocystis neurona, Neospora caninum, and Cryptosporidium parvum development (2005), Antimicrob. Agents Chemother., 49, 4628-4634.
Organisms: Cryptosporidium parvum, Neospora caninum, Sarcocystis neurona, Homo sapiens, Meriones unguiculatus
Protein: grown in bovine BM and HCT-8 cells, parasite contains membrane proteins with EGF-like extracellular domains [Cryptosporidium parvum, Neospora caninum, Sarcocystis neurona]; Mongolian gerbil [Meriones unguiculatus]
Natural substrates and products: ATP + a [protein]-L-tyrosine -> ADP + a [protein]-L-tyrosine phosphate [Homo sapiens, Meriones unguiculatus]; EGF-like peptides bind as ligands to the extracellular domain of host cell EGFR leading to an activation of the intracellular tyrosine kinase domain which initiates downstream signaling pathways, e.g. the mitogen-activated protein kinase cascade [Cryptosporidium parvum, Sarcocystis neurona]; EGF-like peptides on the surface of coccidial parasites Sarcocystis neurona, Neospora caninum, and Cryptosporidium parvum bind as ligands to the extracellular domain of the gerbils' host cells' EGFR leading to an activation of the intracellular tyrosine kinase domain which initiates downstream signaling pathways, e.g. the mitogen-activated protein kinase cascade [Meriones unguiculatus]
Substrates and products: ATP + poly(Glu-Ala-Tyr) -> ADP + poly(Glu-Ala-Tyr)-L-tyrosine phosphate [Homo sapiens]; EGF-like peptides bind as ligands to the extracellular domain of host cell EGFR leading to an activation of the intracellular tyrosine kinase domain which initiates downstream signaling pathways, e.g. the mitogen-activated protein kinase cascade [Neospora caninum]
Cofactors: ATP [Homo sapiens, Meriones unguiculatus]
Inhibitors (-): 2,4,6-trihydroxydeoxybenzoin derivatives (diverse derivatives, analysis of inhibitory effect on parasite infection of host cells BM and HCT-8, IC50 values, overview) [Cryptosporidium parvum, Neospora caninum, Sarcocystis neurona]; 2,4,6-trihydroxydeoxybenzoin derivatives (diverse derivatives, analysis of inhibitory effect on EGFR tyrosine kinase activity, overview) [Homo sapiens]; 5,7-dihydroxyisoflavone derivatives (diverse derivatives, analysis of inhibitory effect on parasite infection of host cells BM and HCT-8, IC50 values, overview) [Cryptosporidium parvum, Neospora caninum, Sarcocystis neurona]; 5,7-dihydroxyisoflavone derivatives (diverse derivatives, analysis of inhibitory effect on EGFR tyrosine kinase activity, overview) [Homo sapiens]; genistein [Cryptosporidium parvum, Neospora caninum, Sarcocystis neurona]; RM-6427 (inhibits parasite infection of host cells BM and HCT-8) [Cryptosporidium parvum, Neospora caninum, Sarcocystis neurona]; RM-6428 (inhibits parasite infection of host cells BM and HCT-8) [Cryptosporidium parvum, Neospora caninum, Sarcocystis neurona]
Localisation: cell membrane [Homo sapiens]; plasma membrane [Cryptosporidium parvum, Meriones unguiculatus, Neospora caninum, Sarcocystis neurona]
Source tissue: A-431 cell [Homo sapiens]; merozoite [Cryptosporidium parvum, Neospora caninum, Sarcocystis neurona]
Temperature optimum: 37 °C (in vivo inhibition assay at) [Cryptosporidium parvum, Neospora caninum, Sarcocystis neurona]
Application: drug development (the enzyme is a target for development of anticoccidial agents such as genistein analogues) [Cryptosporidium parvum, Neospora caninum, Sarcocystis neurona]
Names used: EGF TK [Homo sapiens]; EGFR protein tyrosine kinase [Homo sapiens, Meriones unguiculatus]; EGFR PTK [Meriones unguiculatus]

Aslan, M.; Ozben, T. Oxidants in receptor tyrosine kinase signal transduction pathways (2003), Antioxid. Redox Signal., 5, 781-788.
Organisms: Bos taurus, Homo sapiens
Protein: 2 isozymes PDGF-alpha receptor and PDGF-beta receptor, 4 isozymes FGFR-1, FGFR-2, FGFR-3, and FGFR-4 [Homo sapiens]
Natural substrates and products: activation of PDGF receptor growth factor results in increased intracellular Ca2+ flux and cytoplasmic pH changes, enzyme stimulates generation of reactive oxygen species, such as O2.- and H2O2, which function as mitogenic mediators of activated growth-factor-receptor signaling, overview, the EGFR signaling pathway functions in many cellular processes, including proliferation, cell migration, and apoptosis, signaling pathways, overview [Homo sapiens]; activation of PDGF receptor growth factor results in increased intracellular Ca2+ flux and cytoplasmic pH changes, enzyme stimulates generation of reactive oxygen species, which function as mitogenic mediators of activated growth-factor-receptor signaling, overview, the EGFR signaling pathway functions in many cellular processes, including proliferation, cell migration, and apoptosis, signaling pathways, overview [Bos taurus]
Activators (+): angiotensin II (induces transactivation of epidermal growth factor receptor, mechanism) [Homo sapiens]; reactive oxygen species, such as O2.- and H2O2, function as mitogenic mediators of activated growth-factor-receptor signaling [Homo sapiens]
Inhibitors (-): ebselen [Bos taurus]
Localisation: membrane (transmembrane proteins with a single transmembrane pass, a cytoplasmic domain, and an extracellular domain, overview) [Homo sapiens]
Source tissue: A-431 cell (epidermoid carcinoma) [Homo sapiens]; aorta (smooth muscle) [Homo sapiens]; chondrocyte (fibroblast growth factor receptor) [Homo sapiens]; endothelial cell [Homo sapiens]; fibroblast (lung) [Homo sapiens]; heart (vascular endothelial growth factor receptor) [Homo sapiens]; Hep-G2 cell [Homo sapiens]; lung (fibroblast) [Homo sapiens]; macrophage [Homo sapiens]; myocyte (tracheal) [Bos taurus]; neutrophil [Homo sapiens]; placenta [Homo sapiens]; smooth muscle (aortic) [Homo sapiens]; trachea [Bos taurus]
Post-translational modification: glycoprotein (epidermal growth factor receptor contains a glycosylated extracellular domain) [Homo sapiens]; phosphoprotein (7 autophosphorylation sites, specific binding sites for Src family protein kinases, in PDGF-beta receptor, epidermal growth factor receptor is autophosphorylated after ligand binding forming dimers or oligomers with itself or other members of the Erb family) [Homo sapiens]
Subunits: dimer (platelet-derived growth factor receptor is a homo- or heterodimer wih A and B chains being assembled in different combinations, i.e. PDGF-alpha receptor or PDGF-beta receptor) [Homo sapiens]; monomer (epidermal growth factor receptor) [Homo sapiens]; oligomer (epidermal growth factor receptor is autophosphorylated after ligand binding forming dimers or oligomers with itself or other members of the Erb family) [Homo sapiens]
Names used: Egfr [Homo sapiens]; ephrine receptor [Homo sapiens]; epidermal growth factor receptor [Homo sapiens]; FGFR [Homo sapiens]; fibroblast growth factor receptor [Homo sapiens]; hepatocyte growth factor receptor [Homo sapiens]; insulin receptor [Homo sapiens]; insulin-like growth factor receptor [Homo sapiens]; macrophage colony-stimulating factor receptor [Homo sapiens]; epidermal growth factor receptor is a member of the Erb family [Homo sapiens]; nerve growth factor receptor [Homo sapiens]; PDGF-alpha receptor [Homo sapiens]; PDGF-beta receptor [Homo sapiens]; PDGFR [Homo sapiens, Bos taurus]; platelet-derived growth factor receptor [Homo sapiens, Bos taurus]; receptor tyrosine kinase [Homo sapiens]; RPTK [Homo sapiens]; vascular endothelial growth factor receptor [Homo sapiens]; VEGFR [Homo sapiens]

Mehdi, M.Z.; Pandey, N.R.; Pandey, S.K.; Srivastava, A.K. H2O2-induced phosphorylation of ERK1/2 and PKB requires tyrosine kinase activity of insulin receptor and c-Src (2005), Antioxid. Redox Signal., 7, 1014-1020.
Organisms: Homo sapiens
Natural substrates and products: insulin- or H2O2-induced activation by autophosphorylation of the insulin receptor initiates the IR signaling pathway which includes phosphorylation of extracellular signal-regulated kinases 1 and 2, i.e. ERK1 and ERK2, protein kinase B, and glycogen synthase kinase 3-beta
Activators (+): hydrogen peroxide (activates the autophosphorylation and protein tyrosine phosphorylation activities of the insulin receptor, and thus the insulin receptor signaling pathway, overview)
Post-translational modification: phosphoprotein (activation via insulin-induced autophosphorylation, can also be induced by H2O2)
Variants: K1018A (construction of a defective-enzyme mutant CHO-1018 cell line which shows a loss in ATP-binding activity and thus in PTK function)
Subunits: the tyrosine kinase activity is located on the beta-subunit of the insulin receptor
Cloning: overexpression of wild-type enzyme CHO-IR and K1018A mutant enzyme CHO-1018 in CHO cells
Names used: insulin receptor protein tyrosine kinase; insulin receptor-beta subunit; iR-beta subunit; IR-PTK; non-receptor protein tyrosine kinase

Droge, W. Oxidative enhancement of insulin receptor signaling: experimental findings and clinical implications (2005), Antioxid. Redox Signal., 7, 1071-1077.
Organisms: Homo sapiens
Natural substrates and products: insulin receptor tyrosine kinase is activated via autophosphorylation, the receptor plays a role in signalling which is redox autoregulated by insulin-induced reactive oxygen species involving an autoregulatory loop, redundant mechanisms, overview, physiologic implications for diabetes and hyperglycemia
Metals and ions: hydrogen peroxide (insulin-induced ROS production, limited exposure enhances insulin-induced autophosphorylation of the insulin receptor, while prolonged exposure impairs the action of insulin)
Activators (+): hydrogen peroxide (limited exposure enhances insulin-induced autophosphorylation of the insulin receptor, while prolonged exposure impairs the action of insulin, acts by direct oxidation of the receptor tyrosine kinase or indirectly by oxidation of protein tyrosine phosphatase); Insulin (induces receptor activation by autophosphorylation); thiol/disulfide (regulation of insulin receptor tyrosine kinase activity by shifts in the redox status)
Inhibitors (-): hydrogen peroxide (limited exposure enhances insulin-induced autophosphorylation of the insulin receptor, while prolonged exposure impairs the action of insulin)
Localisation: membrane
Post-translational modification: phosphoprotein (activation by autophosphorylation of insulin receptor via its tyrosine kinase activity)
Names used: insulin receptor kinase; insulin receptor tyrosine kinase; IRK

Roskoski, R.Jr. The ErbB/HER receptor protein-tyrosine kinases and cancer (2004), Biochem. Biophys. Res. Commun., 319, 1-11.
Organisms: Homo sapiens
Protein: several isozymes of both ErbB receptor protein-tyrosine kinase and HER receptor protein-tyrosine kinase
Natural substrates and products: ATP + a [protein]-L-tyrosine -> ADP + a [protein]-L-tyrosine phosphate (regulation mechanisms and ligand binding, ligand binding induces a conformational change, overview); ErbB family enzymes are absolutely required for viability of embryos
Substrates and products: ATP + a [protein]-L-tyrosine -> ADP + a [protein]-L-tyrosine phosphate
Cofactors: ATP (MgATP-)
Metals and ions: Mg2+ (MgATP-)
Inhibitors (-): OSI-774 (i.e. erlotinib, inhibits EGF receptor protein tyrosine kinase, binding to EGF receptor kinase, structure overview, anticancer drug); ZD1839 (i.e. gefitinib, reversible inhibition of ErbB1, competitive to ATP, binding to EGF receptor kinase, structure overview, anticancer drug)
Localisation: membrane (transmembrane protein)
Source tissue: bladder (high expression level of ErbB1 receptor); breast (high expression level of ErbB1 receptor); kidney (high expression level of ErbB1 receptor); non-small cell lung cancer cell (high expression level of ErbB1 receptor); prostate cancer cell (high expression level of ErbB1 receptor)
Post-translational modification: glycoprotein (ErbB family proteins are N-glycosylated to about 20% of their mass, deglycosylation causes loss of 70% protein tyrosine kinase activity); phosphoprotein (phosphorylation at tyrosine residues, autophosphorylation of the ErbB receptor dimer)
Variants: null mutations of any of the ErbB family enzymes result in embryonic lethality
Subunits: dimer (dimerization of ErbB receptor results in activation, trans-autophosphorylation, and initiation of signaling occurs); the ErbB family enzymes possess a single transmembrane segment, a growth-factor-binding ectodomain, an intracellular protein-tyrosine kinase catalytic domain, and a tyrosine-containing cytoplasmic tail, domain structure overview, enzyme activation involves major rotation of the ectodomain
Cloning: genes encoding ErbB receptor protein-tyrosine kinase 1-4 are located on different chromosomes
Application: pharmacology (ErbB family receptor kinases are targets for anticancer drugs, e.g. gefitinib or erlotinib in the treatment of non-small lung cancer or colorectal cancer, treatment with therapeutic antibodies in case of breast cancer)
Names used: EGF receptor protein-tyrosine kinase; Egfr; epidermal growth factor receptor; ErbB receptor protein-tyrosine kinase; HER receptor protein-tyrosine kinase; WebB and HER receptor protein-tyrosine kinase, as well as epidermal growth factor receptor belong to the ErbB family, overview

Roskoski, R.Jr. Signaling by Kit protein-tyrosine kinase - the stem cell factor receptor (2005), Biochem. Biophys. Res. Commun., 337, 1-13.
Organisms: Homo sapiens, Mus musculus
Natural substrates and products: ATP + a [protein]-L-tyrosine -> ADP + a [protein]-L-tyrosine phosphate (stem cell factor and Kit receptor are essential playing important roles in gametogenesis, hematopoiesis, mast cell development and function, and melanogenesis, complete absence is lethal, enzyme deficiencies lead to defects in white and red blood cell production, to hypopigmentation, and to sterility) [Mus musculus]; ATP + a [protein]-L-tyrosine -> ADP + a [protein]-L-tyrosine phosphate (stem cell factor and Kit receptor are essential playing important roles in gametogenesis, hematopoiesis, mast cell development and function, and melanogenesis, complete absence is lethal, enzyme deficiencies lead to defects in white and red blood cell production, to hypopigmentation, and to sterility, Kit receptor signaling regulation by autophosphorylation and dephosphorylation via a phosphatase) [Homo sapiens]; the activated, tyrosine-phosphorylated Kit receptor is a docking site for signal transduction molecules containing SH2 domains, diverse proteins bind to the different tyrosine phosphates of the receptor, e.g. the adaptor protein APS, Src family kinases, Shp2 tyrosyl phosphatase, adaptor proteins Grb2 and Grb7, phosphatidylinositol 3-kinase, and the adaptor protein Shc, analysis of interactions, functions, and biological effects, binding of APS leads to Kit degradation, overview [Homo sapiens]
Substrates and products: ATP + a [protein]-L-tyrosine -> ADP + a [protein]-L-tyrosine phosphate [Mus musculus, Homo sapiens]
Cofactors: ATP [Mus musculus, Homo sapiens]
Activators (+): stem cell factor (soluble and membrane-bound glycoprotein, activating ligand of the stem cell receptor i.e. the Kit protein-tyrosine kinase) [Mus musculus]; stem cell factor (soluble and membrane-bound glycoprotein, activating ligand of the stem cell receptor i.e. the Kit protein-tyrosine kinase, stem cell factor ligand binding induces receptor dimerization and tyrosine kinase activation) [Homo sapiens]
Inhibitors (-): proto-oncogene Cbl binds to Kit and is activated by parallel binding of adaptor protein APS leading to inactivation and degradation of the Kit receptor [Homo sapiens]
Localisation: membrane [Homo sapiens]
Source tissue: embryo [Mus musculus, Homo sapiens]; embryonic stem cell [Mus musculus, Homo sapiens]
Post-translational modification: phosphoprotein (tyrosine autophosphorylation of the Kit receptor activated by stem cell factor ligand binding and subsequent dimerization, tyrosine phosphorylation at Tyr568, Tyr570, Tyr703, Tyr721, Tyr730, Tyr900, and Tyr936, Kit receptor signaling regulation by autophosphorylation and dephosphorylation via a phosphatase) [Homo sapiens]
Variants: gain-of-function mutations of Kit receptor are associated with several neoplasms including acute myelogenous leukemia, gastrointestinal stromal tumors, and mastocytomas [Homo sapiens]
Subunits: dimer (activated Kit receptor) [Homo sapiens]; the Kit receptor consists of an extracellular domain, a transmembrane segment, a juxtamembrane segment, and a protein kinase domain with an insert of about 80 amino acid residues, stem cell factor ligand binding induces receptor dimerization and tyrosine kinase activation [Homo sapiens]
Cloning: expression in HEK293 cells, co-expression with different proteins interacting with the Kit receptor [Homo sapiens]
Names used: Kit protein-tyrosine kinase [Mus musculus, Homo sapiens]; Kit receptor is a type III protein-tyrosine kinase [Homo sapiens]; stem cell receptor [Homo sapiens]